A biochemical reaction

Equation:
N-Acylsphingosine + 2 Ferrocytochrome b5 + Oxygen + 2 H+ <=> (4E,8E)-Sphinga-4,8-dienine ceramide + 2 Ferricytochrome b5 + 2 H2O

Compounds:
* H2O (C00001, H2O)
* Oxygen (C00007, O2)
* H+ (C00080, H)
* N-Acylsphingosine (C00195, C19H36NO3R)
* Ferricytochrome b5 (C00996)
* Ferrocytochrome b5 (C00999)
* (4E,8E)-Sphinga-4,8-dienine ceramide (C21022, C19H34NO3R)

Substrate-product pairs:
* N-Acylsphingosine / (4E,8E)-Sphinga-4,8-dienine ceramide (RC00917)

The reaction described above: (4E)-sphing-4-enine ceramide,ferrocytochrome b5:oxygen oxidoreductase (8,9-trans dehydrogenating)
KEGG reaction R11005

Enzymes:
* sphingolipid 8-(E)-desaturase (EC 1.14.19.18)

Cross-references:
* RHEA: 46283
